NRF2 signalling pathway
Biomarkers of NRF2 signalling: Current status and future challenges. Christina Morgenstern, et al. Redox Biol. 2024 Jun;72(NA). PMC11046063, F1

The NRF2 signalling pathway. Under basal conditions, a KEAP1/CUL3/RBX1 complex binds to NRF2 and promotes its ubiquitination and subsequent proteasomal degradation. In addition, NRF2 can be regulated via glycogen synthase kinase 3β (GSK-3β) mediated phosphorylation, which promotes ubiquitination of the transcription factor by a β-TrCP/CUL1/RBX1 complex. Upon activation of NRF2 by electrophiles, reactive oxygen species (ROS) and other stimuli, NRF2 evades these repression mechanisms, accumulates in the nucleus, and modulates the expression of several hundred cytoprotective genes

Text mining of the figure suggests these Homo sapiens genes: KEAP1, RBX1, CUL3, CUL1
